Automatic matches of the figure's words to Homo sapiens gene names (unchecked): CTNNB1, WNT1, WNT2, WNT2B, WNT3, WNT3A, WNT4, WNT6, WNT7A, WNT7B, WNT8A, WNT8B, WNT9A, WNT9B, WNT10A, WNT10B, WNT11, WNT16, WNT5A, WNT5B, TGFB1, TGFB2, TGFB3, PIK3CA, PIK3CB, PIK3CD, PIK3CG, PIK3R3, PIK3R4, PIK3R5, PIK3R6, PIK3R1, PIK3R2, AKT1, AKT2, AKT3, PRKAA1, PRKAA2, PRKAB1, PRKAB2, PRKAG1, PRKAG2, PRKAG3, MTOR

Caption: AMPK-dependent and -independent molecular mechanisms of metformin action in CRC cells: The major molecular pathways through which metformin exerts its anticancer effects within CRC cells. The primary mechanism involves inhibition (red) of mitochondrial complex I, leading to AMPK activation (green), which subsequently inhibits (red) the mTOR pathway, suppresses (red) protein synthesis, induces (green) cell cycle arrest, and modulates (green_ autophagy. AMPK-independent mechanisms include ROS production and the modulation of key oncogenic signaling pathways such as the Wnt/beta-catenin, TGF-beta/PI3K/AKT, and ADORA1-mediated apoptosis pathways
Paper: Metformin in Colorectal Cancer: Epidemiological Evidence, Predictive Biomarkers, and Implications for Prevention and Treatment. Seokho Myung, et al. Int J Mol Sci. 2025 Jul;26(13). PMC12250430, F2
Pathway figure: AMPK-dependent and -independent molecular mechanisms of metformin action in CRC cells: The major molecular pathways through which metformin exerts its anticancer effects within CRC cells
